Ortholog: RNA-binding motif protein, X-linked 2
KEGG ortholog K13107
Symbol: RBMX2, IST3

Pathways
* Spliceosome (map03040)

Functional classification
* KEGG Orthology (KO) > Brite Hierarchies > Protein families: genetic information processing > Spliceosome
* Spliceosome > Complex B > Other components > RES complex
* Spliceosome > Complex C > Other components > RES complex

Genes in model organisms
* Homo sapiens (human): RBMX2
* Mus musculus (house mouse): Rbmx2
* Drosophila melanogaster (fruit fly): CG10466
* Caenorhabditis elegans (nematode): rbmx-2
* Saccharomyces cerevisiae (budding yeast): IST3
* Arabidopsis thaliana (thale cress): AT3G47120
* Rattus norvegicus (rat): Rbmx2
* Danio rerio (zebrafish): rbmx2
* Schizosaccharomyces pombe (fission yeast): cwf29
* Oryza sativa japonica (Japanese rice): OsC3H25

Cross-references
* COG: COG0724

References
* Spingola M et al. Mer1p is a modular splicing factor whose function depends on the conserved U2 snRNP protein Snu17p. Nucleic Acids Res 32:1242-50 (2004) doi:10.1093/nar/gkh281
